beta-D-Glucosyl-1,4-N-acetyl-D-glucosaminyldiphosphoundecaprenol
KEGG compound C04830

[Properties]
Formula: C69H115NO17P2
Exact mass: 1291.7640
Mol weight: 1292.59

[Reactions]
UDP-glucose + N-Acetyl-D-glucosaminyldiphosphoundecaprenol <=> UDP + beta-D-Glucosyl-1,4-N-acetyl-D-glucosaminyldiphosphoundecaprenol (R06047, EC 2.4.1.188)

[Classification]
Lipids > PR  Prenol lipids > PR03 Polyprenols > PR0303 Bactoprenol diphosphates

[Comment]
Same as: G10501

[Cross-references]
PubChem: 7391
ChEBI: 132876
J-GLOBAL: J2.754.769I
